Pathway figure: Frankincense and myrrh suppress inflammation via regulation of the metabolic profiling and the MAPK signaling pathway
Paper: Frankincense and myrrh suppress inflammation via regulation of the metabolic profiling and the MAPK signaling pathway. Shulan Su, et al. Sci Rep. 2015;5:13668. PMC4556964, Figure 4
Possible Homo sapiens genes, matched automatically to the figure's text: PC, LTB, LPA

Caption: The metabolites marked in red denote the identified potential biomarkers.
